2,3-dimethylmalate lyase
Rhea reaction RHEA:10472

Enzyme classification: EC 4.1.3.32, 2,3-dimethylmalate lyase
Equation: (2R,3S)-2,3-dimethylmalate = propanoate + pyruvate
Left side:
- (2R,3S)-2,3-dimethylmalate [(2R,3S)-2,3-dimethylmalate(2−)]: CHEBI:57422; formula C6H8O5, charge -2; SMILES C[C@H](C(=O)[O-])[C@@](C)(O)C(=O)[O-]
Right side:
- propanoate [propionate]: CHEBI:17272; formula C3H5O2, charge -1; SMILES CCC(=O)[O-]
- pyruvate: CHEBI:15361; formula C3H3O3, charge -1; SMILES CC(=O)C(=O)[O-]
Reaction SMILES (left to right): C[C@H](C(=O)[O-])[C@@](C)(O)C(=O)[O-]>>CCC(=O)[O-].CC(=O)C(=O)[O-]
Status: approved, chemically balanced.
Gene Ontology function: GO:0047529 2,3-dimethylmalate lyase activity
Cross-references: MetaCyc 23-DIMETHYLMALATE-LYASE-RXN; KEGG R01355

Enzymes curated in Swiss-Prot (1 proteins, 1 organisms):
- Eubacterium barkeri (Clostridium barkeri): Dml, 2,3-dimethylmalate lyase (Q0QLE4; experimental; PMID:527937, PMID:7399408)

Literature: PMID:16894175, PMID:527937, PMID:7399408
